Biotin
Organism: Homo sapiens

Receptors in cell-cell communication lists:
SLC5A6 (Sodium-dependent multivitamin transporter): listed by MEBOCOST; metabolite transporter; PMID 27084392